Pathway: L-arginine biosynthesis
Organism: Saccharomyces cerevisiae (strain AWRI1631) (Baker's yeast)

Class: Amino-acid biosynthesis

Sub-pathway: L-ornithine and N-acetyl-L-glutamate from L-glutamate and N(2)-acetyl-L-ornithine (cyclic)
Step 1 of 1: Arginine biosynthesis bifunctional protein ArgJ, mitochondrial, gene ARG7, UniProt B5VPI9, EC 2.3.1.35, 2.3.1.1
  N(2)-acetyl-L-ornithine + L-glutamate = N-acetyl-L-glutamate + L-ornithine [RHEA:15349]
  L-glutamate + acetyl-CoA = N-acetyl-L-glutamate + CoA + H(+) [RHEA:24292]
  Location: Mitochondrion matrix
  Function: Catalyzes two activities which are involved in the cyclic version of arginine biosynthesis: the synthesis of acetylglutamate from glutamate and acetyl-CoA, and of ornithine by transacetylation between acetylornithine and glutamate.
  Evidence for the pathway: by sequence model

Sub-pathway: N(2)-acetyl-L-ornithine from L-glutamate
Step 1 of 4: Arginine biosynthesis bifunctional protein ArgJ, mitochondrial, gene ARG7, UniProt B5VPI9, EC 2.3.1.35, 2.3.1.1
  N(2)-acetyl-L-ornithine + L-glutamate = N-acetyl-L-glutamate + L-ornithine [RHEA:15349]
  L-glutamate + acetyl-CoA = N-acetyl-L-glutamate + CoA + H(+) [RHEA:24292]
  Location: Mitochondrion matrix
  Function: Catalyzes two activities which are involved in the cyclic version of arginine biosynthesis: the synthesis of acetylglutamate from glutamate and acetyl-CoA, and of ornithine by transacetylation between acetylornithine and glutamate.
  Evidence for the pathway: by sequence model
